PDE6H (Homo sapiens): relations recorded in KEGG
Pathway Commons derived these pairs by rule from the database's reactions. Any PMIDs belong to those reactions, and may not test the pair.

PDE6H catalyses a step that precedes the step catalysed by ACSL4; ACSM5; ACSS2; ADPGK; ASNS; ASS1; CARNS1; FBP1; HLCS; LIPT1; NADSYN1; PPCS; SEPHS1; SLC27A5.